MNXR184158: reaction in the MetaNetX namespace

Reaction: FADH2 (MNXM1105762) + 3,5,6-trichloropyridin-2-ol (MNXM117249) + O2 (MNXM735438) + H2O (WATER) = FAD (MNXM1364149) + 3,6-dihydroxypyridine-2,5-dione (MNXM147376) + 2 H(+) (MNXM1) + 3 chloride (MNXM735978)
Mass and charge balanced.
Compounds:
- FADH2 (MNXM1105762; chebi:58307), C27H33N9O15P2, charge -2, SMILES CC1=CC2=C(C=C1C)N(C[C@H](O)[C@H](O)[C@H](O)COP(=O)([O-])OP(=O)([O-])OC[C@H]1O[C@@H](N3C=NC4=C3N=CN=C4N)[C@H](O)[C@@H]1O)C1=C(N2)C(=O)NC(=O)N1
- 3,5,6-trichloropyridin-2-ol (MNXM117249; chebi:143794), C5H2Cl3NO, charge 0, SMILES OC1=NC(Cl)=C(Cl)C=C1Cl
- O2 (MNXM735438; chebi:15379), O2, charge 0, SMILES O=O
- H2O (WATER; mnx:WATER), H2O, charge 0, SMILES [H]O[H]
- FAD (MNXM1364149; chebi:57692), C27H33N9O15P2, charge 0, SMILES CC1=CC2=C(C=C1C)N(C[C@H](O)[C@H](O)[C@H](O)COP(=O)(O)OP(=O)(O)OC[C@H]1O[C@@H](N3C=NC4=C3N=CN=C4N)[C@H](O)[C@@H]1O)C1=NC(=O)NC(=O)C1=N2
- 3,6-dihydroxypyridine-2,5-dione (MNXM147376; chebi:144866), C5H2NO4, charge -1, SMILES O=C1C=C(O)C(=O)N=C1[O-]
- H(+) (MNXM1; mnx:PROTON), H, charge 1, SMILES [H+]
- chloride (MNXM735978; chebi:17996), Cl, charge -1, SMILES [Cl-]

The same reaction in each source database:
- ModelSEED rxn41633: H2O + O2 + FADH2 + 2,3,5-trichloro-6-hydroxypyridine = FAD + 4 H+ + 3 Cl- + 3,6-dihydroxypyridine-2,5-dione
